Ortholog: cag pathogenicity island protein 16
KEGG ortholog K12101
Symbol: cag16

[Pathways]
* Epithelial cell signaling in Helicobacter pylori infection (map05120)

[Modules]
* Helicobacter pylori pathogenicity signature, cagA pathogenicity island (M00564)

[Functional classification]
* KEGG Orthology (KO) > Brite Hierarchies > Protein families: signaling and cellular processes > Secretion system
* Secretion system > Type IV secretion system > Cag pathogenicity island (PAI) protein

[Cross-references]
* TC: 3.A.7.12.1

[References]
* Kutter S et al. Protein subassemblies of the Helicobacter pylori Cag type IV secretion system revealed by localization and interaction studies. J Bacteriol 190:2161-71 (2008) doi:10.1128/JB.01341-07
* Fischer W et al. Systematic mutagenesis of the Helicobacter pylori cag pathogenicity island: essential genes for CagA translocation in host cells and induction of interleukin-8. Mol Microbiol 42:1337-48 (2001) doi:10.1046/j.1365-2958.2001.02714.x
